Protoheme biosynthesis in Pseudomonas syringae pv. tomato (strain ATCC BAA-871 / DC3000)

Class: Porphyrin-containing compound metabolism

Sub-pathway: protoheme from protoporphyrin-IX
Step 1 of 1: Ferrochelatase, gene hemH (PSPTO_1128), UniProt Q888A2, EC 4.98.1.1
  heme b + 2 H(+) = protoporphyrin IX + Fe(2+) [RHEA:22584]
  Location: Cytoplasm
  Evidence for the pathway: by sequence model
